A lipid-related gene of Danio rerio (LIPID MAPS Proteome Database).

Similarity: Belongs to the calycin superfamily. Lipocalin family.
GO function: retinoic acid binding (IDA); transporter activity (IEA)
GO process: lipid metabolic process (IEA)
GO component: extracellular region (IEA)
Domains: Calycin; Calycin-like; Lipocalin; Lipocalin family conserved site; Lipocalin/cytosolic fatty-acid binding domain; Prostaglandin D synthase

The entry described above is ptgdsb, prostaglandin D2 synthase b (Danio rerio).